UBC4 (E2 ubiquitin-conjugating protein UBC4)
Saccharomyces cerevisiae, UbiBrowser, known E3 ligase substrates

E3 family: Other

Substrates (1):
- YSH1 (cleavage polyadenylation factor subunit YSH1): Ysh1 ubiquitination is mediated by the Ubc4 ubiquitin conjugating enzyme and Mpe1, which in addition to its function in C/P, is also a RING ubiquitin ligase; PMID 32009536
